A KEGG ortholog group

[Functional classification]
KEGG Orthology (KO) > Brite Hierarchies > Protein families: signaling and cellular processes > Cell adhesion molecules
Cell adhesion molecules > Cadherins > Cadherin related

Name of this ortholog: DE-cadherin
KEGG ortholog K27891
Symbol: SHG

[Genes in model organisms]
Drosophila melanogaster (fruit fly): shg

[References]
Cai D et al. Mechanical feedback through E-cadherin promotes direction sensing during collective cell migration. Cell 157:1146-59 (2014) PMID:24855950
Oda H et al. A Drosophila homolog of cadherin associated with armadillo and essential for embryonic cell-cell adhesion. Dev Biol 165:716-26 (1994) PMID:7958432
